MNXR112298: S-adenosyl-L-methionine:1-(3,4-dihydroxyphenyl)-5-hydroxy-3-decanone O-methyltransferase

Reaction: S-adenosyl-L-homocysteine + H(+) + gingerol = S-adenosyl-L-methionine + 1-(3,4-dihydroxyphenyl)-5-hydroxy-3-decanone
Mass and charge balanced.
Compounds:
- S-adenosyl-L-homocysteine (MNXM1102167; chebi:57856), C14H20N6O5S, charge 0, SMILES NC1=NC=NC2=C1N=CN2[C@@H]1O[C@H](CSCC[C@H]([NH3+])C(=O)[O-])[C@@H](O)[C@H]1O
- H(+) (MNXM1; mnx:PROTON), H, charge 1, SMILES [H+]
- gingerol (MNXM739500; chebi:10136), C17H26O4, charge 0, SMILES CCCCC[C@H](O)CC(=O)CCC1=CC=C(O)C(OC)=C1
- S-adenosyl-L-methionine (MNXM1363767; chebi:59789), C15H23N6O5S, charge 1, SMILES C[S+](CC[C@H]([NH3+])C(=O)[O-])C[C@H]1O[C@@H](N2C=NC3=C2N=CN=C3N)[C@H](O)[C@@H]1O
- 1-(3,4-dihydroxyphenyl)-5-hydroxy-3-decanone (MNXM6032; metacycM:CPD-13495), C16H24O4, charge 0, SMILES CCCCC[C@H](O)CC(=O)CCC1=CC(O)=C(O)C=C1
EC numbers: 2.1.1; 2.1.1.-

The same reaction in each source database:
- KEGG R08804 (S-adenosyl-L-methionine:1-(3,4-dihydroxyphenyl)-5-hydroxy-3-decanone O-methyltransferase): 1-(3,4-Dihydroxyphenyl)-5-hydroxy-3-decanone + S-Adenosyl-L-methionine <=> [6]-Gingerol + S-Adenosyl-L-homocysteine
- MetaCyc RXN-12527: S-adenosyl-L-methionine + 1-(3,4-dihydroxyphenyl)-5-hydroxy-3-decanone => 6-gingerol + S-adenosyl-L-homocysteine + H+
- ModelSEED rxn14199 (S-adenosyl-L-methionine:1-(3,4-Dihydroxyphenyl)-5-hydroxy-3-decanone O-methyltransferase; R08804; S-adenosyl-L-methionine:1-(3,4-Dihydroxyphenyl)-5-hydroxy-3-decanoneO-methyltransferase): S-Adenosyl-L-methionine + 1-(3,4-Dihydroxyphenyl)-5-hydroxy-3-decanone = S-Adenosyl-homocysteine + H+ + [6]-Gingerol
